NMD pathway
Beyond quality control: biological roles of nonsense-mediated RNA decay. Kun Tan, et al. EMBO J. 2026 Jul;45(13). PMC13323391, F1

(A) RNAs with specific features are degraded rapidly by NMD. Left, one feature that triggers the NMD pathway involves the exon-junction complex (EJC), a set of proteins that is deposited just upstream of exon-exon junctions after RNA splicing. Exon-exon junctions >~55-nt downstream of the stop codon defining the main open reading frame (ORF) trigger NMD through this EJC-dependent mechanism. Right, another feature that can sometimes trigger NMD is a long 3’ untranslated region (UTR). While the exact mechanism is not known, it may be due to an excessive accumulation of NMD factors, including UPF1, on long 3’ UTRs. This subsequently leads to recruitment of factors that elicit NMD in an EJC-independent manner. Both mechanisms involve recruitment of the protein kinase, SMG1, which phosphorylates (p) UPF1, leading to recruitment of factors critical for RNA decay, including SMG5, SMG6, and SMG7. See text for more description. (B) Some biological roles of NMD in mammals

Text mining of the figure suggests these Homo sapiens genes: MAGOH, UPF1, SMG9, SMG8, UPF2, SMG1, UPF3B, SMG6, SMG5, SMG7
Text mining of the figure suggests these Mus musculus genes: Magoh, Upf1, nt, Smg9, Smg8, Upf2, Smg1, Upf3b, Smg6, Smg5, Smg7
